a 1,3-diacylglycerol + H2O = a 3-acyl-sn-glycerol + a fatty acid + H(+)
Rhea reaction RHEA:44876

Left side:
- a 1,3-diacylglycerol [1,3-diglyceride]: CHEBI:47777; formula C5H6O5R2, charge 0; SMILES [1*]C(=O)OCC(O)COC([2*])=O
- H2O [water]: CHEBI:15377; formula H2O, charge 0; SMILES O
Right side:
- a 3-acyl-sn-glycerol [3-acyl-sn-glycerol]: CHEBI:64760; formula C4H7O4R, charge 0; SMILES *C(=O)OC[C@H](O)CO
- a fatty acid [fatty acid anion]: CHEBI:28868; formula CO2R, charge -1; SMILES *C(=O)[O-]
- H(+) [hydron]: CHEBI:15378; formula H, charge 1; SMILES [H+]
Reaction SMILES (left to right): [1*]C(=O)OCC(O)COC([2*])=O.[H]O[H]>>*C(=O)OC[C@H](O)CO.*C(=O)[O-].[H+]
Status: approved, chemically balanced.
Gene Ontology function: GO:0120516 diacylglycerol lipase activity
Specific form of: a 1,3-diacylglycerol + H2O = a 1-acylglycerol + a fatty acid + H(+) (RHEA:78019)
General form of 1 reaction(s):
- 1,3-di-(9Z-octadecenoyl)-glycerol + H2O = 3-(9Z-octadecenoyl)-sn-glycerol + (9Z)-octadecenoate + H(+) (RHEA:38651)
